Proposed mechanism by which IL-1B regulates renal transporters in human PTECs
Regulation of Renal Transporters by Pro-inflammatory Cytokines in Human Proximal Tubular Epithelial Cells: Identification of the Perpetrator and Mechanisms. Yik Pui Tsang, et al. bioRxiv. 2025 Nov 29;NA(NA). PMC12697364, F9

IL-1β binds IL-1R1/IL-1RAcP and assembles a myddosome of MyD88, IRAK4, and IRAK1. IRAK4 phosphorylates IRAK1, and together with TRAF6 builds K63-linked ubiquitin scaffolds that activate TAK1-TAB1/2. TAK1 then phosphorylates (i) IKKβ, which phosphorylates IκBα and targets it for degradation, freeing NF-κB to translocate to the nucleus; (ii) MKK4/7, which then dual-phosphorylate JNK1/2; and (iii) MKK3/6, which then dual-phosphorylate p38. Active JNK phosphorylates c-Jun, forming nuclear AP-1 complexes. p38 phosphorylates ATF2 and downstream chromatin kinases, which complexes with c-Jun to form AP-1. These transcription factors (AP-1, ATF2/AP-1, NF-κB) subsequently regulate renal transporter expression (JNK-dependent OAT1/3 downregulation; p38-dependent OAT2 downregulation; NF-κB-dependent OCTN1 upregulation). IL-1β also downregulates OCT2 (mRNA and activity), OAT4 (mRNA and activity), MRP2 (mRNA only), MATE2-K (mRNA only), and OATP4C1 (mRNA only). These effects were observed experimentally but the precise upstream nodes remain to be fully resolved. Blue ↓ = IL-1β-mediated downregulation; Red ↑ = IL-1β- mediated upregulation. Black solid arrows trace canonical signaling pathways. Red-labeled nodes (JNK1/2, p38, NF-κB) highlight key mediators implicated in this study. Downstream transcription factors (AP-1, ATF2/AP-1, NF-κB) indicate the putative regulatory controller. The adjacent blue/red arrows show the net expression change. Dashed arrows denote unresolved pathways that require further investigation. White arrows inside transporters denote physiological substrate transport direction

Text mining of the figure suggests these Homo sapiens genes: IL1R1, TRAF6, TAB1, MYD88, IL2, ATF2
